Pathway figure: JAK-signal transducer and activator of transcription (JAK-STAT) signalling pathway
Paper: Signal transducer and activator of transcription (STAT) signalling and T-cell lymphomas. Tracey J Mitchell, et al. Immunology. 2005 Mar;114(3):301-312. PMC1782085, F1
Candidate Homo sapiens genes, from OCR of the figure and alias matching: XPO1, JAK3, STAT5B, STAT1, TYK2, STAT4, STAT6, JAK2, STAT2, STAT3, JAK1, STAT5A

Caption: The JAK-signal transducer and activator of transcription (JAK-STAT) signalling pathway. Ligand-induced activation of latent cytoplasmic JAK kinases leads to the docking and subsequent tyrosine phosphorylation of latent monomeric or N-domain-mediated dimeric STAT proteins, facilitating the formation of active SH2-domain-mediated homodimers of STAT proteins. The tyrosine-phosphorylated STAT dimers are actively transported to the nucleus using metabolic energy and the importin α/β and RanGDP complex. Once inside the nucleus, the active STAT dimers bind to the promoters of genes containing the consensus recognition motif (GAS motif-ttcnnngaa) and activate transcription of these genes. STATs can bind DNA as dimers or as N-domain-mediated tetramers. The active STAT protein is only released from DNA upon dephosphorylation by nuclear phosphatases, following cytokine withdrawal, and the inactivated protein is then actively exported out of the nucleus to the cytoplasm by the exportin Crm-1/RanGTP complex. Monomeric STAT proteins can also passively shuttle between the cytoplasm and the nucleus via carrier-free diffusion through nuclear pores facilitated by the interaction with nucleoporins.
